Pathway figure: Fatty acid metabolism in T cells
Paper: Control of T-cell immunity by fatty acid metabolism. Jaemin Kim, et al. Ann Pediatr Endocrinol Metab. 2024 Dec;29(6). PMC11725633, F1
Candidate Homo sapiens genes, from OCR of the figure and alias matching: CD36, FFAR1, FFAR2, FFAR4, FFAR3, FASN, LPA

Caption: Fatty acid metabolism in T cells. Free fatty acids enter immune cells either directly through simple diffusion or via CD36. Once inside the cell, fatty acids bind to proteins such as fatty acid-binding proteins (FABPs) that facilitate their transport. Alternatively, fatty acids can signal directly through cell surface receptors known as free fatty acid receptors (FFARs), where short-chain fatty acids (SCFAs) are known to act on FFAR2 and FFAR3, while MCFAs and LCFAs act on FFAR1 and FFAR4. Within the cell, (1) fatty acids enter the mitochondria via CPT1, where they undergo fatty acid oxidation (FAO), are broken down into acetyl-CoA, and enter the TCA cycle to produce adenosine triphosphate. (2) Fatty acids can also be incorporated into plasma membranes such as ER or cell membranes, regulating their fluidity or interaction with other cellular components. (3) Within T cells, fatty acids are modified by many different enzymes (e.g., ACC1, FAS, SCD) to form a wide variety of lipids such as phosphatidic acid (PA), lysophosphatidic acid (LPA), and phosphatidylinositol bisphosphate (PIP2). Fatty acids are modified by enzymes like desaturases to produce diverse lipid forms. All intermediates and products generated during intracellular fatty acid metabolism can epigenetically, structurally, or through specific signaling pathways, induce various changes in T cells. This positions fatty acids as novel mediators of immune diseases, including autoimmune disorders and cancer. SCFA, shortchain fatty acid; MCFA, medium-chain fatty acid; LCFA, long-chain fatty acid; cAMP, cyclic adenosine monophosphate; PLC, phospholipase C; IP3, inositol 1,4,5-trisphosphate; ACC, acetyl-CoA carboxylase; FASN, fatty acid synthase; SCD1, stearoyl- CoA desaturase 1; SFA, saturated fatty acid; MUFA, monounsaturated fatty acid; PUFA, poly-unsaturated fatty acid; LXR, liver X receptor; SREBP, sterol regulatory element-binding protein; PPAR-γ, peroxisome proliferator-activated receptor gamma; mTORC, mammalian target of rapamycin complex
